MNXR194389: trans-1,2-dihydrobenzene-1,2-diol dehydrogenase

Reaction: H(+) + catechol + NADPH = NADP(+) + (1S,2S)-1,2-dihydrobenzene-1,2-diol
Mass and charge balanced.
Compounds:
- H(+) (MNXM1; mnx:PROTON), H, charge 1, SMILES [H+]
- catechol (MNXM731896; chebi:18135), C6H6O2, charge 0, SMILES OC1=CC=CC=C1O
- NADPH (MNXM738702; chebi:57783), C21H26N7O17P3, charge -4, SMILES NC(=O)C1=CN([C@@H]2O[C@H](COP(=O)([O-])OP(=O)([O-])OC[C@H]3O[C@@H](N4C=NC5=C4N=CN=C5N)[C@H](OP(=O)([O-])[O-])[C@@H]3O)[C@@H](O)[C@H]2O)C=CC1
- NADP(+) (MNXM5; chebi:58349), C21H25N7O17P3, charge -3, SMILES NC(=O)C1=CC=C[N+]([C@@H]2O[C@H](COP(=O)([O-])OP(=O)([O-])OC[C@H]3O[C@@H](N4C=NC5=C4N=CN=C5N)[C@H](OP(=O)([O-])[O-])[C@@H]3O)[C@@H](O)[C@H]2O)=C1
- (1S,2S)-1,2-dihydrobenzene-1,2-diol (MNXM7921; chebi:12855), C6H8O2, charge 0, SMILES O[C@H]1C=CC=C[C@@H]1O
EC numbers: 1.3.1.20 (trans-1,2-dihydrobenzene-1,2-diol dehydrogenase)

The same reaction in each source database:
- Rhea 65220: (1S,2S)-1,2-dihydrobenzene-1,2-diol + NADP(+) = catechol + NADPH + H(+)
